Pathway figure: Regulation of the TGFB/Smad signaling pathway by Ski and SnoN
Paper: Transcriptional cofactors Ski and SnoN are major regulators of the TGF-β/Smad signaling pathway in health and disease. Angeles C. Tecalco-Cruz, et al. Signal Transduct Target Ther. 2018;3:15. PMC5992185, Fig. 1
Possible Homo sapiens genes, matched automatically to the figure's text: SMAD3, SMAD2, SMAD4, SKIL, SKI, SMAD7

Caption: Regulation of the TGF-β/Smad signaling pathway by Ski and SnoN. In the absence of TGF-β, the Ski and SnoN proteins interact with Smad4 to inhibit the expression of TGF-β target genes, such as Smad7 and Skil, by recruiting other corepressors and HDACs to their promoters. Then, TGF-β induces the phosphorylation of Smad2/3 proteins to form the R-Smad/Smad4 complex, which associates with specific transcription factors and cofactors to modulate the expression of its target genes
